MNXR123021: 4-ethylphenol dehydrogenase

Reaction: NADH + H(+) + 4-vinylphenol = 4-ethylphenol + NAD(+)
Mass and charge balanced.
Compounds:
- NADH (MNXM10; chebi:57945), C21H27N7O14P2, charge -2, SMILES NC(=O)C1=CN([C@@H]2O[C@H](COP(=O)([O-])OP(=O)([O-])OC[C@H]3O[C@@H](N4C=NC5=C4N=CN=C5N)[C@H](O)[C@@H]3O)[C@@H](O)[C@H]2O)C=CC1
- H(+) (MNXM1; mnx:PROTON), H, charge 1, SMILES [H+]
- 4-vinylphenol (MNXM6890; chebi:1883), C8H8O, charge 0, SMILES C=CC1=CC=C(O)C=C1
- 4-ethylphenol (MNXM6877; chebi:49584), C8H10O, charge 0, SMILES CCC1=CC=C(O)C=C1
- NAD(+) (MNXM8; chebi:57540), C21H26N7O14P2, charge -1, SMILES NC(=O)C1=CC=C[N+]([C@@H]2O[C@H](COP(=O)([O-])OP(=O)([O-])OC[C@H]3O[C@@H](N4C=NC5=C4N=CN=C5N)[C@H](O)[C@@H]3O)[C@@H](O)[C@H]2O)=C1
EC numbers: 1.1.1; 1.1.1.-

The same reaction in each source database:
- MetaCyc RXN-9837 (4-ethylphenol dehydrogenase): 1-ethyl-4-hydroxybenzene + NAD+ = 4-vinylphenol + NADH + H+
- Rhea 70603: 4-vinylphenol + NADH + H(+) = 4-ethylphenol + NAD(+)
- ModelSEED rxn25876 (4-ethylphenol dehydrogenase; RXN-9837.c): NAD + p-Ethylphenol = NADH + H+ + 4-Vinylphenol
